Organism: Homo sapiens

Regulation collected from pathway and interaction resources:
AKT1 (RAC-alpha serine/threonine-protein kinase) activates [this gene product] [HPRD, PhosphoSite, REACH, SIGNOR, Sparser, dbPTM, iPTMnet, phosphoELM; PMID 15546921, 28637746, 30445978, 18669648]
SGK1 (Serine/threonine-protein kinase Sgk1) acts on [this gene product] [HPRD, PhosphoSite, REACH, iPTMnet, phosphoELM; PMID 19232516, 30445978, 22470488]
MYC (Myc proto-oncogene protein) inhibits [this gene product] [SPIKE; PMID 17093053]
[this gene product] ([this gene product]) acts on [this gene product] [HINT, iPTMnet; PMID 33098764]
PRKAA1+PRKAA2+PRKAB1+PRKAB2+PRKAG1+PRKAG2+PRKAG3 complex activates [this gene product] [SIGNOR; PMID 23905686]
PRKAG2 (5'-AMP-activated protein kinase subunit gamma-2) acts on [this gene product] [SIGNOR; PMID 23905686]
SGK3 (Serine/threonine-protein kinase Sgk3) activates [this gene product] [REACH, SIGNOR; PMID 22470488]
Signalling regulators without a cited paper, each activates [this gene product]: ARF6, RAC1, RAC2, ROCK2 [Wang]; ROCK1 [KEGG, Wang]
Signalling regulators without a cited paper, each acts on [this gene product]: PDK1 [HPRD, PhosphoSite, phosphoELM]; PRKAA2 [iPTMnet]
FOXP3 (Forkhead box protein P3) regulates transcription of [this gene product] [HTRIdb; PMID 20554955]
Phosphorylation at Ser307 by AKT1 [HPRD, PhosphoSite, SIGNOR, phosphoELM; PMID 15546921]; PRKAG2 [SIGNOR; PMID 23905686]; PRKAG1 [SIGNOR; PMID 23905686]; PRKAG3 [SIGNOR; PMID 23905686]; PRKAA1 [SIGNOR; PMID 23905686]; PRKAB1 [SIGNOR; PMID 23905686]; PRKAB2 [SIGNOR; PMID 23905686]; PRKAA2 [SIGNOR; PMID 23905686]; PDK1 [HPRD, PhosphoSite, phosphoELM]
Phosphorylation at Ser318 by AKT1 [PhosphoSite, REACH, Sparser, dbPTM; PMID 28637746, 30445978, 18669648]; SGK3 [REACH, SIGNOR; PMID 22470488]; SGK1 [HPRD, PhosphoSite, REACH, phosphoELM; PMID 22470488]
Binding partners, no direction known: ACTN4 [KEGG, Wang]; FIG4 [BioGRID, HINT; PMID 32583743, 33961781, 35271311]; RABEPK [HPRD, Lit-BM-17; PMID 14530284]; VAC14 [HINT, IntAct; PMID 19037259, 33961781, 25416956, 29892012]; VCL [KEGG, Wang]

Intercellular roles and location: intracellular, receptor

Target: PIKFYVE
Identifier: Q9Y2I7
Protein name: 1-phosphatidylinositol 3-phosphate 5-kinase